SHP2 signaling pathways: SHP2-dependent signaling in both developing and established cancer cells is illustrated, with arrows denoting positive regulators and T-bars indicating negative regulators
Tyrosine phosphatase PTPN11/SHP2 in solid tumors - bull’s eye for targeted therapy?. Xun Chen, et al. Front Immunol. 2024;15(NA). PMC10948527, F2

SHP2 signaling pathways: SHP2-dependent signaling in both developing and established cancer cells is illustrated, with arrows denoting positive regulators and T-bars indicating negative regulators. Functioning as a convergence node, SHP2 exhibits diverse roles in cell survival-related signaling pathways. It not only positively influences the RAS-RAF-MEK-ERK pathway but also modulates the PI3K-AKT and JAK-STAT pathways, either enhancing or antagonizing based on extracellular stimuli and the cellular environment. Additionally, SHP2 is involved in Wnt/β-catenin and NF-κB pathways. Nuclear localization of SHP2 has been observed in various contexts, and in the Hippo signaling pathway, YAP and TAZ act as the rheostat for nuclear SHP2 function

Possible Homo sapiens genes, matched automatically to the figure's text: IRS1, GAB2, SRC, GRB2, KSR1, MTOR, CTNNB1, CCND1
